MNXR202283: cysteine-S-conjugate N-acetyltransferase

Reaction: acetyl-CoA + S-benzyl-L-cysteine = N-acetyl-S-benzyl-L-cysteine + H(+) + CoA
Mass and charge balanced.
Compounds:
- acetyl-CoA (MNXM1104266; chebi:57288), C23H34N7O17P3S, charge -4, SMILES CC(=O)SCCNC(=O)CCNC(=O)[C@H](O)C(C)(C)COP(=O)([O-])OP(=O)([O-])OC[C@H]1O[C@@H](N2C=NC3=C2N=CN=C3N)[C@H](O)[C@@H]1OP(=O)([O-])[O-]
- S-benzyl-L-cysteine (MNXM81278; chebi:145803), C10H13NO2S, charge 0, SMILES [NH3+][C@@H](CSCC1=CC=CC=C1)C(=O)[O-]
- N-acetyl-S-benzyl-L-cysteine (MNXM1127837; chebi:194342), C12H14NO3S, charge -1, SMILES CC(=O)N[C@@H](CSCC1=CC=CC=C1)C(=O)[O-]
- H(+) (MNXM1; mnx:PROTON), H, charge 1, SMILES [H+]
- CoA (MNXM727276; chebi:57287), C21H32N7O16P3S, charge -4, SMILES CC(C)(COP(=O)([O-])OP(=O)([O-])OC[C@H]1O[C@@H](N2C=NC3=C2N=CN=C3N)[C@H](O)[C@@H]1OP(=O)([O-])[O-])[C@@H](O)C(=O)NCCC(=O)NCCS
EC numbers: 2.3.1.80 (cysteine-S-conjugate N-acetyltransferase)

The same reaction in each source database:
- MetaCyc RXN-23600: S-benzyl-L-cysteine + acetyl-CoA => N-acetyl-S-benzyl-L-cysteine + coenzyme A + H+
- Rhea 75511: S-benzyl-L-cysteine + acetyl-CoA = N-acetyl-S-benzyl-L-cysteine + CoA + H(+)
